EC 2.7.11.7: myosin-heavy-chain kinase (BRENDA) (part 2 of 3)

Cofactors:
- ATP; Dictyostelium discoideum, Acanthamoeba castellanii, Gallus gallus, Bos taurus [Côté 1987, Medley 1992, Ravid 1989, Lynch 1991, Medley 1991, Hammer 1983, Brzeska 1990, Côté 1981, Maruta 1977, Rieker 1987a, Rieker 1987b, Murakami 1984, Nagasaki 2002, Rico 2003, Ravid 1992, Wang 1995, Kolman 1996, Lee 1996, Brzeska 1996, Szczepanowska 1998, Lee 1998, Brzeska 1999, Brzeska 2001, Luo 2001, Steimle 2002]
- ATP; further papers [Russ 2005, Egelhoff 2005, Crawley 2008, Mondal 2008, Underwood 2010, Crawley 2011]
- ATP (binds to the catalytic alpha-kinase domain); Dictyostelium discoideum [Ye 2010]

Metals and ions:
- no activation by Mn2+; Dictyostelium discoideum, Acanthamoeba castellanii [Côté 1987, Côté 1981]
- Ca2+; Dictyostelium discoideum [Egelhoff 2005, Crawley 2008]
- Ca2+ (not required); Dictyostelium discoideum, Acanthamoeba castellanii, Bos taurus [Côté 1987, Medley 1992, Ravid 1989, Hammer 1983, Côté 1981, Maruta 1977, Murakami 1984]
- Ca2+ (requirement, Ca2+/calmodulin-dependent isozyme); Gallus gallus [Rieker 1987a, Rieker 1987b]
- Ca2+ (slightly activates unphosphorlyated enzyme); Acanthamoeba castellanii [Brzeska 2001]
- KCl (activates); Dictyostelium discoideum [Egelhoff 2005]
- Mg2+; Dictyostelium discoideum, Acanthamoeba castellanii [Rico 2003, Wang 1995, Brzeska 1996, Brzeska 1999, Brzeska 2001, Luo 2001, Russ 2005, Egelhoff 2005]
- Mg2+ (absolutely requires 1-2 mM Mg2+); Dictyostelium discoideum [Côté 1987, Medley 1991]
- Mg2+ (cannot be substituted by Ca2+ or Mn2+); Dictyostelium discoideum, Acanthamoeba castellanii [Côté 1987, Côté 1981]
- Mg2+ (maximal activity at 6-8 mM); Dictyostelium discoideum [Ravid 1989]
- Mg2+ (optimal activation at 6 mM); Gallus gallus [Rieker 1987a]
- Mg2+ (required); Dictyostelium discoideum [Underwood 2010]
- Mg2+ (required, Mg2+ is coordinated in an octahedral arrangement by the side chains of Asp766 and Gln768, the main-chain carbonyl group of Pro767, and three water molecules); Dictyostelium discoideum [Ye 2010]
- Mg2+ (required, the Mg2 binding sites are regulatory, because millimolar concentrations of Mg2+, in excess of that required to bind to ATP, are required for A-CAT to exhibit maximal catalytic activity); Dictyostelium discoideum [Crawley 2011]
- Mg2+ (requirement); Dictyostelium discoideum, Acanthamoeba castellanii, Gallus gallus [Côté 1987, Medley 1992, Ravid 1989, Medley 1991, Hammer 1983, Côté 1981, Maruta 1977, Rieker 1987a, Rieker 1987b]

Activators (+):
- association with the actin cytoskeleton causes a drastic increase in the autophosphorylation activity of MHCK A, which is then activated; Dictyostelium discoideum [Mondal 2008]
- autophosphorylation at Thr825 activates MHCK A at least 50fold, dephosphorylation of the residue reduces the activity; Dictyostelium discoideum [Crawley 2011]
- enzyme is stimulated by its autophosphorylation; Acanthamoeba castellanii, Dictyostelium discoideum [Lynch 1991, Medley 1991, Wang 1995, Brzeska 1996, Lee 1998]
- no activation by EGTA; Dictyostelium discoideum [Côté 1987]
- no activation by cGMP; Dictyostelium discoideum, Bos taurus [Côté 1987, Ravid 1989, Murakami 1984]
- no activation by calmodulin, cAMP; Dictyostelium discoideum, Acanthamoeba castellanii, Bos taurus [Côté 1987, Ravid 1989, Hammer 1983, Murakami 1984]
- no activation by phosphatidylcholine and phosphatidylethanolamine; Acanthamoeba castellanii [Brzeska 1999]
- no activation by phosphatidylcholine and sphingosine; Dictyostelium discoideum [Lee 1998]
- acidic phospholipids (enhance the activation of the enzyme by autophosphorylation); Acanthamoeba castellanii, Dictyostelium discoideum [Wang 1995, Brzeska 1996, Lee 1998]
- acidic phospholipids (functions cooperatively with acidic phospholipids to associate the enzyme with membranes); Dictyostelium discoideum [Lee 1998]
- Calmodulin; Dictyostelium discoideum [Crawley 2008]
- DNA (autophosphorylation activity is increased 5-10fold in a Ca2+-independent manner); Dictyostelium discoideum [Medley 1992]
- F-actin (about 40fold activation of myosin heavy chain kinase A, structure and mechanism, stimulation via enzyme autophosphorylation); Dictyostelium discoideum [Egelhoff 2005]
- F-actin (i.e. filamentous actin, from rabbit muscle, about 40fold activation, coiled-coil domain binding structure and mechanism, overview, the enzyme's coiled-coil structure mediates its oligomerization, cellular localization, and actin-binding activity of the MHCK A); Dictyostelium discoideum [Russ 2005]
- G-actin (slight activation of MHCK A, activation is abolished by latrunculin A, which depolymerizes the actin filament); Dictyostelium discoideum [Egelhoff 2005]
- guanosine 5'-3-O-(thio)triphosphate-Rac1 (10fold activation of autophosphorylation and kinase activity); Dictyostelium discoideum [Lee 1998]
- guanosine 5'-3-O-(thio)triphosphate-Rac1 (functions cooperatively with acidic phospholipids to associate the enzyme with membranes); Dictyostelium discoideum [Lee 1998]
- guanosine 5'-3-O-(thio)triphosphate-Rac1 (i.e. GTPgammaS-Rac1); Dictyostelium discoideum [Lee 1998]
- heparin (autophosphorylation activity is increased 5-10fold in a Ca2+-independent manner); Dictyostelium discoideum [Medley 1992]
- phosphatidylinositol; Acanthamoeba castellanii [Brzeska 1990, Brzeska 1999]
- phosphatidylinositol (10fold activation of autophosphorylation and kinase activity); Dictyostelium discoideum [Lee 1998]
- phosphatidylinositol 4,5-bisphosphate (10fold activation of autophosphorylation and kinase activity); Dictyostelium discoideum [Lee 1998]
- phosphatidylserine; Acanthamoeba castellanii [Wang 1995, Brzeska 1999, Brzeska 2001]
- phosphatidylserine (10fold activation of autophosphorylation and kinase activity); Dictyostelium discoideum [Lee 1998]
- phosphatidylserine (stimulates the enzymes autophosphorylation activity); Acanthamoeba castellanii [Lynch 1991]
- phosphatidylserine (stimulation only of the autophosphorylated enzyme); Acanthamoeba castellanii [Brzeska 1990]
- Phospholipid vesicles (autophosphorylation activity is increased 5-10fold in a Ca2+-independent manner); Dictyostelium discoideum, Acanthamoeba castellanii [Medley 1992, Brzeska 1990]
- Phospholipid vesicles (composed of phosphatidylethanolamine); Acanthamoeba castellanii [Brzeska 1990]
- Phospholipid vesicles (composed of phosphatidylserine or phosphatidylinositol, not phosphatidylcholine); Dictyostelium discoideum, Acanthamoeba castellanii [Medley 1992, Brzeska 1990]
- Rac (activation of autophosphorylation and kinase activity only in presence of phosphatidylserine, activates only the fully phosphorylated enzyme); Acanthamoeba castellanii [Brzeska 1999]
- Rac (linoleic acid supports activation by Rac); Acanthamoeba castellanii [Brzeska 1999]
- Rac (reverses autoinhibition of the enzyme); Acanthamoeba castellanii [Brzeska 2001]

Inhibitors (-):
- autoinhibitory domains, overview, autoinhibition is reversed by Rac; Acanthamoeba castellanii [Brzeska 2001]
- ionic strength has no effect on autophosphorylation activity; strong inhibition of phosphorylation activity by increasing ionic strength; Dictyostelium discoideum [Medley 1991]
- no inhibition by Ca2+; no inhibition by cAMP or cGMP; Dictyostelium discoideum [Côté 1987]
- no inhibition by cAMP or cGMP; Acanthamoeba castellanii [Côté 1981]
- strong inhibition of phosphorylation activity by increasing ionic strength; Acanthamoeba castellanii [Hammer 1983]
- Ca2+/calmodulin (binds to the enzyme and inhibits its activation by acidic phospholipids but not by guanosine 5'-3-O-(thio)triphosphate-Rac1); Dictyostelium discoideum [Lee 1998]
- Ca2+/calmodulin (calmodulin-binding site: amino acid residues 51-80; competes with phospholipids); Acanthamoeba castellanii [Brzeska 2001]
- Ca2+/calmodulin (no inhibition); Dictyostelium discoideum, Acanthamoeba castellanii, Bos taurus [Côté 1987, Hammer 1983, Murakami 1984]
- Ca2+/calmodulin (weak); Acanthamoeba castellanii [Côté 1981]
- EGTA; Gallus gallus, Acanthamoeba castellanii [Rieker 1987a, Rieker 1987b, Brzeska 2001]
- EGTA (no inhibition); Dictyostelium discoideum [Côté 1987]
- heparin; Bos taurus [Murakami 1984]
- histone; Dictyostelium discoideum [Medley 1992]
- KCl (60% inhibition at 0.1 M); Acanthamoeba castellanii [Côté 1981]
- KCl (80% inhibition at 90 mM); Dictyostelium discoideum [Ravid 1989]
- KCl (strong, 90% inhibition at 60 mM, complete inhibition at 100 mM); Dictyostelium discoideum [Côté 1987]
- Myosin I (inhibits autophosphorylation); Acanthamoeba castellanii [Brzeska 1990]
- NaCl (above 0.1 M); Gallus gallus [Rieker 1987a, Rieker 1987b]
- Positively charged polypeptides (strong inhibition, e.g. poly-(D-Lys), poly-(L-Lys), poly-(L-Arg) of different molecular weights); Dictyostelium discoideum [Medley 1992]

Ki:
- inhibition by positively charged polypeptides; Dictyostelium discoideum [Medley 1992]

KM:
- F-actin binding kinetics; Dictyostelium discoideum [Russ 2005]
- Km values for derivatives of peptide GRGRSSVYS; Acanthamoeba castellanii [Brzeska 1990]
- catalytic domain mutants; Acanthamoeba castellanii [Szczepanowska 1998]
- kinetics; Dictyostelium discoideum [Crawley 2008]
- 0.0002 mM for myosin IB (soluble, unphosphorylated enzyme, pH 7.0, 30°C); Acanthamoeba castellanii [Wang 1995]
- 0.0003 mM for myosin IA (soluble, unphosphorylated enzyme, pH 7.0, 30°C); Acanthamoeba castellanii [Wang 1995]
- 0.0005 mM for myosin IB (phospholipid-bound, unphosphorylated enzyme, pH 7.0, 30°C); Acanthamoeba castellanii [Wang 1995]
- 0.0007 mM for myosin IA (phospholipid-bound, unphosphorylated enzyme, pH 7.0, 30°C); Acanthamoeba castellanii [Wang 1995]
- 0.0023 mM for myosin IA (soluble, phosphorylated enzyme, pH 7.0, 30°C); Acanthamoeba castellanii [Wang 1995]
- 0.0055 mM for myosin IB (soluble, phosphorylated enzyme, pH 7.0, 30°C); Acanthamoeba castellanii [Wang 1995]
- 0.015 mM for [myosin heavy-chain] (pH 7.5, 22°C); Dictyostelium discoideum [Ravid 1989]
- 0.015 mM for [protein LMM58 heavy chain] (pH 7.5, 22°C); Dictyostelium discoideum [Ravid 1989]
- 0.016 mM for GRSARVSTYA (pH 7.0); Dictyostelium discoideum [Lee 1998]
- 0.017 mM for GRSARVSTYA (in presence of guanosine 5'-3-O-(thio)triphosphate-Rac1, pH 7.0); Dictyostelium discoideum [Lee 1998]
- 0.019 mM for GRSARVSTYA (in presence of phosphatidylserine, pH 7.0); Dictyostelium discoideum [Lee 1998]
- 0.043 mM for ATP (pH 7.5, 30°C); Acanthamoeba castellanii [Hammer 1983]
- 0.05 mM for GRGRSSVYS (pH 7.0, 30°C); Acanthamoeba castellanii [Brzeska 1990]
- 0.05 mM for GRGRSSVYS (pH 7.5, 30°C); Acanthamoeba castellanii [Lynch 1991]
- 0.058 mM for ATP (mutant enzyme R592L, at pH 7.0 and 22°C); Dictyostelium discoideum [Yang 2015]
- 0.063 mM for ATP (mutant enzyme K722N, at pH 7.0 and 22°C); Dictyostelium discoideum [Yang 2015]
- 0.064 mM for GRGRSSVYS (phospholipid-bound, unphosphorylated enzyme, pH 7.0, 30°C); Acanthamoeba castellanii [Wang 1995]
- 0.064 mM for GRGRSSVYS (soluble, phosphorylated enzyme, pH 7.0, 30°C); Acanthamoeba castellanii [Wang 1995]
- 0.098 mM for AKRVSMMR (in presence of guanosine 5'-3-O-(thio)triphosphate-Rac1, pH 7.0); Dictyostelium discoideum [Lee 1998]
- 0.1 mM for RKKFGESEKTKTKEFL-amide (pH 7.5, 25°C); Dictyostelium discoideum [Medley 1991]
- 0.11 mM for GRGRSSVYS (soluble, unphosphorylated enzyme, pH 7.0, 30°C); Acanthamoeba castellanii [Wang 1995]
- 0.116 mM for AKRVSMMR (in presence of phosphatidylserine, pH 7.0); Dictyostelium discoideum [Lee 1998]
- 0.15 mM for GRGRSSVYS (recombinant wild-type catalytic domain, pH 7.0, 30°C); Acanthamoeba castellanii [Szczepanowska 1998]
- 0.16 mM for ATP (recombinant wild-type catalytic domain, pH 7.0, 30°C); Acanthamoeba castellanii [Szczepanowska 1998]
- 0.2 mM for GRGRSSVYS (recombinant T632A mutant catalytic domain, pH 7.0, 30°C); Acanthamoeba castellanii [Szczepanowska 1998]
- 0.22 mM for RKKFGESEKTKTKEFL (recombinant MHCK B, pH 7.0, 22°C); Dictyostelium discoideum [Rico 2003]
- 0.23 mM for ATP (wild type enzyme, at pH 7.0 and 22°C); Dictyostelium discoideum [Yang 2015]
- 0.28 mM for RKKFGESEKTKTKEFL-amide (pH 7.0, 25°C); Dictyostelium discoideum [Luo 2001]
- 0.3 mM for ATP (recombinant T632A mutant catalytic domain, pH 7.0, 30°C); Acanthamoeba castellanii [Szczepanowska 1998]
- 0.55 mM for YAYDTRYRR (pH 7.0, 25°C); Dictyostelium discoideum [Luo 2001]

kcat:
- catalytic domain mutants; Acanthamoeba castellanii [Szczepanowska 1998]
- catalytic domain, several substrates; Dictyostelium discoideum [Luo 2001]
- 0.01 s-1 for RKKFGESEKTKTKEFL-amide (pH 7.0, 25°C); Dictyostelium discoideum [Luo 2001]
- 0.017 s-1 for ATP (mutant enzyme K722N, at pH 7.0 and 22°C); Dictyostelium discoideum [Yang 2015]
- 0.03 s-1 for ATP (mutant enzyme R592L, at pH 7.0 and 22°C); Dictyostelium discoideum [Yang 2015]
- 0.1 s-1 for ATP (wild type enzyme, at pH 7.0 and 22°C); Dictyostelium discoideum [Yang 2015]
- 0.3 s-1 for GRSARVSTYA (pH 7.0); Dictyostelium discoideum [Lee 1998]
- 0.55 s-1 for RKKFGESEKTKTKEFL-amide (pH 7.0, 25°C); Dictyostelium discoideum [Luo 2001]
- 0.79 s-1 for RKKFGESEKTKTKEFL-amide (pH 7.0, 25°C); Dictyostelium discoideum [Luo 2001]
- 105 s-1 for GRGRSSVYS (recombinant T632A mutant catalytic domain, pH 7.0, 30°C); Acanthamoeba castellanii [Szczepanowska 1998]
- 14 s-1 for YAYDTRYRR (pH 7.0, 25°C); Dictyostelium discoideum [Luo 2001]
- 4.6 s-1 for GRSARVSTYA (in presence of guanosine 5'-3-O-(thio)triphosphate-Rac1, pH 7.0); Dictyostelium discoideum [Lee 1998]
- 4.7 s-1 for GRSARVSTYA (in presence of phosphatidylserine, pH 7.0); Dictyostelium discoideum [Lee 1998]
- 5 s-1 for AKRVSMMR (in presence of guanosine 5'-3-O-(thio)triphosphate-Rac1, pH 7.0); Dictyostelium discoideum [Lee 1998]
- 5.4 s-1 for AKRVSMMR (in presence of phosphatidylserine, pH 7.0); Dictyostelium discoideum [Lee 1998]
- 71 s-1 for GRGRSSVYS (recombinant wild-type catalytic domain, pH 7.0, 30°C); Acanthamoeba castellanii [Szczepanowska 1998]

Specific activity:
- 0.00032 µmol/min/mg (partially purified enzyme); Gallus gallus [Rieker 1987a]
- 0.00063 µmol/min/mg (purified enzyme); Gallus gallus [Rieker 1987b]
- 0.04 µmol/min/mg; Acanthamoeba castellanii [Lynch 1991]
- 0.98 µmol/min/mg (purified enzyme); Dictyostelium discoideum [Côté 1987, Medley 1991]
- 0.98 µmol/min/mg (substrate myosin II heavy chain); Dictyostelium discoideum [Medley 1991]
- 2.1 µmol/min/mg (purified enzyme); Dictyostelium discoideum [Ravid 1989]
- 3.03 µmol/min/mg (purified enzyme, substrate histone 2A, 0.067 mM); Acanthamoeba castellanii [Hammer 1983]
- 4.6 µmol/min/mg (purified enzyme, substrate myosin IB, 0.0024 mM); Acanthamoeba castellanii [Hammer 1983]

Function:
- ADP is bound at the active site and invariant Asp766 at the active site is phosphorylated in the crysstallized MHCK A. The aspartylphosphate group is exposed to the solvent within an active-site pocket that might function as a docking site for substrates. Access to the aspartylphosphate is regulated by a conformational switch in a loop that binds to a Mg2+ ion, providing a mechanism that allows alpha-kinases to sense and respond to local changes in Mg2+ concentration. Access to the active-site pocket was regulated by a C-terminal glycine-rich loop that bound to Mg2+ and switched between two distinct conformations. The invariant Asp766 residue is located at the center rear of the active site where it interacted with phosphate, the alpha-phosphate of AMP, and Mg2+ in the active-site pocket; Dictyostelium discoideum [Ye 2010]
- mechanism for targeting myosin II heavy chain phosphorylation by myosin heavy chain kinase B, overview. An intrinsically unstructured, and asparagine-rich, region of a MHCK-B can mediate specific targeting of the kinase to phosphorylate myosin II heavy chain involving a direct binding interaction with myosin II filaments, while the the WD repeat domain is not absolutely required in MHCK-B substrate targeting, in contrast to isozyme MHCK-A. The N-rich region facilitates phosphorylation of MHC by binding directly to myosin II filaments; Dictyostelium discoideum [Underwood 2010]
- the phosphate-pocket functions as a positive allosteric binding site, the phosphorylated Thr825 activates alpha-kinase domain by providing a covalently tethered ligand for the phosphate-pocket, mechanism modeling; Dictyostelium discoideum [Crawley 2011]
- evolution (alpha-kinases transfer the gamma-phosphate of ATP to protein substrates through an aspartylphosphate intermediate); Dictyostelium discoideum [Ye 2010]
- evolution (myosin II heavy chain kinase A is a member of the atypical alpha-kinase family); Dictyostelium discoideum [Crawley 2011]
- malfunction (removal of the N-rich region severely compromises MHC phosphorylation by the catalytic domain. Removal of both the N-rich and WD-repeat domains renders the catalytic domain barely able to phosphorylate MHC above detectable levels, whereas the truncation containing the N-rich region can still use MHC as a substrate, albeit at about 30% of that displayed by the full-length kinase. But the innate kinase activity of the catalytic domain is not lost upon removal of the N-rich region and/or the WD-repeat domain of MHCK-B since all three versions of MHCK-B phosphorylated MH-1 peptide to the same level); Dictyostelium discoideum [Underwood 2010]
- malfunction (the catalytic activity of A-CAT, the alpha-kinase domain of MHCKA comprising residues 552-841, is severely inhibited by the removal of a disordered C-terminal tail residues 806-841); Dictyostelium discoideum [Crawley 2011]
- physiological function (heavy chain phosphorylation plays a central role in regulating myosin II bipolar filament assembly in Dictyostelium); Dictyostelium discoideum [Underwood 2010]
- physiological function (myosin II heavy chain kinase A, MHCK A, disrupts the assembly and cellular activity of bipolar filaments of myosin II by phosphorylating sites within its alpha-helical, coiled-coil tail); Dictyostelium discoideum [Ye 2010]
- physiological function (the enzyme phosphorylates sites in the myosin II tail that block filament assembly); Dictyostelium discoideum [Crawley 2011]

Localisation:
- MHCK A is localized to actin-rich regions in mitotic cells; Dictyostelium discoideum [Nagasaki 2002]
- the 3 isozymes MHCK A, MHCK B, and MHCK C show differential localization patterns in living cells, overview; Dictyostelium discoideum [Yumura 2005]
- the enzyme's coiled-coil structure mediates its oligomerization, cellular localization, and actin-binding activity of the MHCK A; Dictyostelium discoideum [Russ 2005]
- translocation of the enzyme within the cell responding to outer signals; Dictyostelium discoideum [Steimle 2002]
- cell cortex; Dictyostelium discoideum [Nagasaki 2002, Steimle 2002]
- cytoskeleton; Dictyostelium discoideum [Yumura 2005]
- cytoskeleton (MHCK A associates with the cytoskeleton and localizes to the cell cortex); Dictyostelium discoideum [Mondal 2008]
- cytosol; Dictyostelium discoideum, Acanthamoeba castellanii, Gallus gallus [Côté 1987, Medley 1992, Hammer 1983, Côté 1981, Rieker 1987a, Steimle 2002]
- lamellipodium; Dictyostelium discoideum [Steimle 2002]
- membrane (associated); Dictyostelium discoideum [Ravid 1989]
- membrane (association of the enzyme to membranes enhances the activity); Dictyostelium discoideum [Lee 1998]
- membrane (binding to the plasma membrane enhances the activity of unphosphorylated enzyme 20fold, substrate myosin I); Acanthamoeba castellanii [Wang 1995]
- membrane (bound); Dictyostelium discoideum [Ravid 1992]

Source tissue:
- enzyme expression only during development; Dictyostelium discoideum [Ravid 1992]
- brain; Bos taurus [Murakami 1984]
- cell culture; Acanthamoeba castellanii, Dictyostelium discoideum [Lynch 1991, Medley 1991, Hammer 1983, Brzeska 1990, Côté 1981, Maruta 1977, Rico 2003, Kolman 1996]
- cell culture (growth-phase cells); Dictyostelium discoideum [Côté 1987]
- cell culture (growth-phase cells contain enzyme form MHCK A); Dictyostelium discoideum [Medley 1992]
- cell culture (starved, developing cells); Dictyostelium discoideum [Ravid 1989]
- cell culture (starved-developing cells contain enzyme form MHCK B); Dictyostelium discoideum [Medley 1992]
- cell suspension culture (overexpresssing cells show slower growth and increased cell size); Dictyostelium discoideum [Kolman 1996]
- epithelium (of the intestine, brush border cells); Gallus gallus [Rieker 1987a, Rieker 1987b]
- small intestine (epithelium); Gallus gallus [Rieker 1987a, Rieker 1987b]

Post-translational modification:
- phosphoprotein (15 to 20 autophosphorylation sites in MHCK-B reside in the N-rich region of the kinase. Autophosphorylation of full-length MHCK-B has no effect on the kinase activity of the enzyme); Dictyostelium discoideum [Underwood 2010]
- phosphoprotein (MHCK A performs autophosphorylation, facilitated by F-actin requiring the coiled coil domain of the enzyme); Dictyostelium discoideum [Egelhoff 2005]
- phosphoprotein (association with the actin cytoskeleton causes a drastic increase in the autophosphorylation activity of MHCK A, which is then activated); Dictyostelium discoideum [Mondal 2008]
- phosphoprotein (autophosphorylation at Thr825 activates MHCK A at least 50fold, dephosphorylation of the residue reduces the activity. The phosphorylated Thr825 docks intramolecularly into the phosphate-pocket. Allosteric activation is predicted to involve a conformational change in Arg734, which bridges the bound phosphate to Asp762 in a key active site loop); Dictyostelium discoideum [Crawley 2011]

Variants:
- construction of single, double, and triple MHCK knockout cell lines concerning the 3 isozymes MHCK A, MHCK B, and MHCK C, the mutant cells defects in cytokinesis and myosin II overassembly increasing with the number of mutations, overview; Dictyostelium discoideum [Yumura 2005]
- generation of a DELTA809 truncation mutant, phosphothreonine and the QQG(p)TMVMPD peptide restore the phosphorylation and also the ATPase activity of the mutant alpha-kinade domain, but mutations R734A and D762A abolish the ability of phosphothreonine to activate mutant alpha-kinase domain DELTA809; Dictyostelium discoideum [Crawley 2011]
- generation of the MHCKB truncation lacking only the WD-repeat domain and of a mutant lacking the N-rich region. Cells overexpressing the MHCK mutant lacking only the WD-repeat domain exhibit cytokinesis defects and decreased myosin II assembly; Dictyostelium discoideum [Underwood 2010]
- overexpression of the RasGEF Q GEF domain activates RasB, causes enhanced recruitment of MHCK A to the cortex, and leads to cytokinesis defects in suspension phenocopying cells expressing constitutively active RasB, and myosin-null mutants, phenotype, overview. Cells overexpressing the GEF domain show at least 2fold higher levels of MHCK A associated with the cytoskeletal fractions; Dictyostelium discoideum [Mondal 2008]
- the truncation mutant DELTAcoil-MHCK A comprising residues 1-498 is not affected in its autophosphorylation rate by F-actin; Dictyostelium discoideum [Russ 2005, Egelhoff 2005]
- version with deleted WD repeat domain: unable to phosphorylate myosin heavy chain to a significant level, phosphorylates MH-1 peptide; Dictyostelium discoideum [Franklin 2010]
- C800A (catalytic domain mutation, no remaining activity when expressed as full length enzyme or as catalytic domain only in a deficient Dictyostelium discoideum cell line); Dictyostelium discoideum [Steimle 2002]
- D663A (inactive); Dictyostelium discoideum [Ye 2016]
- D663A (the mutant shows about 3% activity compared to the wild type enzyme); Dictyostelium discoideum [Yang 2015]
- D756A (inactive); Dictyostelium discoideum [Yang 2015]
- D766A (site-directed mutagenesis of the central active site residue, inactive mutant); Dictyostelium discoideum [Ye 2010]
- D766E (site-directed mutagenesis of the central active site residue, inactive mutant); Dictyostelium discoideum [Ye 2010]
- D766S (inactive); Dictyostelium discoideum [Yang 2015]
- D766S (site-directed mutagenesis of the central active site residue, inactive mutant); Dictyostelium discoideum [Ye 2010]
- E713A (the mutant shows about 10% activity compared to the wild type enzyme); Dictyostelium discoideum [Yang 2015]
- E713D (the mutant shows about 3% activity compared to the wild type enzyme); Dictyostelium discoideum [Yang 2015]
- F720S (inactive); Dictyostelium discoideum [Yang 2015]
- K645A (site-directed mutagenesis of an alpha-kinase domain residue, the mutant shows 98.5% reduced activity compared to the wild-type enzyme); Dictyostelium discoideum [Ye 2010]
- K645R (the mutant shows about 3% activity compared to the wild type enzyme); Dictyostelium discoideum [Yang 2015]
- K722N (the mutant shows about 20% activity compared to the wild type enzyme); Dictyostelium discoideum [Yang 2015]
- L716S (the mutant shows about 1% activity compared to the wild type enzyme); Dictyostelium discoideum [Yang 2015]
- Q758A (the mutant shows about 3% activity compared to the wild type enzyme); Dictyostelium discoideum [Yang 2015]
- Q768A (the mutant shows about 70% activity compared to the wild type enzyme); Dictyostelium discoideum [Yang 2015]
- Q822R/Q823R/T825S (site-directed mutagenesis); Dictyostelium discoideum [Crawley 2011]
- R592A (site-directed mutagenesis of an alpha-kinase domain residue, the mutant shows 92% reduced activity compared to the wild-type enzyme); Dictyostelium discoideum [Ye 2010]
- R592L (the mutant shows about 30% activity compared to the wild type enzyme); Dictyostelium discoideum [Yang 2015]
- S627A (catalytic domain mutant, mutation of potential phosphorylation site, no phosphorylation of the mutant, reduced activity, increased Km values for the substrates, but higher activity than the unphosphorylated wild-type enzyme); Acanthamoeba castellanii [Szczepanowska 1998]
- S627D (catalytic domain mutant, mutation of potential phosphorylation site, no phosphorylation of the mutant, reduced activity, increased Km values for the substrates, the acidic residue cannot substitute for phospho-Ser); Acanthamoeba castellanii [Szczepanowska 1998]
- S627E (catalytic domain mutant, mutation of potential phosphorylation site, no phosphorylation of the mutant, reduced activity, increased Km values for the substrates, the acidic residue cannot substitute for phospho-Ser); Acanthamoeba castellanii [Szczepanowska 1998]
- T631A (catalytic domain mutant, mutation of a conserved Thr residue, full phosphorylation of the mutant, reduced activity, increased Km values for the substrates); Acanthamoeba castellanii [Szczepanowska 1998]
- T631D (catalytic domain mutant, mutation of a conserved Thr residue, 95% phosphorylation of the mutant, highly reduced activity, increased Km values for the substrates); Acanthamoeba castellanii [Szczepanowska 1998]
- T631E (catalytic domain mutant, mutation of a conserved Thr residue, no phosphorylation of the mutant, highly reduced activity, highly increased Km values for the substrates); Acanthamoeba castellanii [Szczepanowska 1998]
- T632A (catalytic domain mutant, mutation of a nonconserved Thr residue, full phosphorylation of the mutant, increased activity, only slightly increased Km values for the substrates); Acanthamoeba castellanii [Szczepanowska 1998]
- T632D (catalytic domain mutant, mutation of a nonconserved Thr residue, 80% phosphorylation of the mutant, reduced activity, increased Km values for the substrates); Acanthamoeba castellanii [Szczepanowska 1998]
- T632E (catalytic domain mutant, mutation of a nonconserved Thr residue, full phosphorylation of the mutant, reduced activity, increased Km values for the substrates); Acanthamoeba castellanii [Szczepanowska 1998]
- T825A (site-directed mutagenesis); Dictyostelium discoideum [Crawley 2011]
- T825E (site-directed mutagenesis); Dictyostelium discoideum [Crawley 2011]
- T825S (site-directed mutagenesis, the mutant shows reduced activity compared to the wild-type enzyme); Dictyostelium discoideum [Crawley 2011]

References:
[Côté 1987] Côté, G.P.; Bukiejko, U. Purification and characterization of a myosin heavy chain kinase from Dictyostelium discoideum (1987), J. Biol. Chem., 262, 1065-1072.
[Medley 1992] Medley, Q.W.; Bagshaw, W.L.; Truong, T.; Cote, G.P. Dictyostelium myosin II heavy-chain kinase A is activated by heparin, DNA and acidic phospholipids and inhibited by polylysine, polyarginine and histones (1992), Biochim. Biophys. Acta, 1175, 7-12.
[Ravid 1989] Ravid, S.; Spudich, J.A. Myosin heavy chain kinase from developed Dictyostelium cells. Purification and characterization (1989), J. Biol. Chem., 264, 15144-15150.
[Lynch 1991] Lynch, T.J.; Brzeska, H.; Baines, I.C.; Korn, E.D. Purification of myosin I and myosin I heavy chain kinase from Acanthamoeba castellanii (1991), Methods Enzymol., 196, 12-23.
[Medley 1991] Medley, Q.W.; Lee, S.F.; Cote, G.P. Purification and characterization of myosin II heavy chain kinase A from Dictyostelium (1991), Methods Enzymol., 196, 23-34.
[Hammer 1983] Hammer, J.A.; Albanesi, J.P.; Korn, E.D. Purification and characterization of a myosin I heavy chain kinase from Acanthamoeba castellanii (1983), J. Biol. Chem., 258, 10168-10175.
[Brzeska 1990] Brzeska, H.; Lynch, T.J.; Martin, B.; Corigliano-Murphy, A.; Korn, E.D. Substrate specificity of Acanthamoeba myosin I heavy chain kinase as determined with synthetic peptides (1990), J. Biol. Chem., 265, 16138-16144.
[Côté 1981] Côté, G.P.; Collins, J.H.; Korn, E.D. Identification of three phosphorylation sites on each heavy chain of Acanthamoeba myosin II (1981), J. Biol. Chem., 256, 12811-12816.
[Maruta 1977] Maruta, H.; Korn, E.D. Acanthamoeba cofactor protein is a heavy chain kinase required for actin activation of the Mg2+-ATPase activity of Acanthamoeba myosin I (1977), J. Biol. Chem., 252, 8329-8332.
[Rieker 1987a] Rieker, J.P.; Swanljung-Collins, H.; Montibeller, J.; Collins, J.H. Isolation and characterization of calmodulin-dependent myosin heavy chain kinase from intestinal brush border (1987), Methods Enzymol., 139, 105-114.
[Rieker 1987b] Rieker, J.P.; Swanljung-Collins, H.; Montibeller, J.; Collins, J.H. Purification and characterization of a calmodulin-dependent myosin heavy chain kinase from intestinal brush border (1987), J. Biol. Chem., 262, 15262-15268.
[Murakami 1984] Murakami, N.; Matsumura, S.; Kumon, A. Purification and identification of myosin heavy chain kinase from bovine brain (1984), J. Biochem., 95, 651-660.
[Nagasaki 2002] Nagasaki, A.; Itoh, G.; Yumura, S.; Uyeda, T.Q. Novel myosin heavy chain kinase involved in disassembly of myosin II filaments and efficient cleavage in mitotic dictyostelium cells (2002), Mol. Biol. Cell, 13, 4333-4342.
[Rico 2003] Rico, M.; Egelhoff, T.T. Myosin heavy chain kinase B participates in the regulation of myosin assembly into the cytoskeleton (2003), J. Cell. Biochem., 88, 521-532.
[Ravid 1992] Ravid, S.; Spudich, J.A. Membrane-bound Dictyostelium myosin heavy chain kinase: a developmentally regulated substrate-specific member of the protein kinase C family (1992), Proc. Natl. Acad. Sci. USA, 89, 5877-5881.
[Wang 1995] Wang, Z.Y.; Brzeska, H.; Baines, I.C.; Korn, E.D. Properties of Acanthamoeba myosin I heavy chain kinase bound to phospholipid vesicles (1995), J. Biol. Chem., 270, 27969-27976.
[Kolman 1996] Kolman, M.F.; Futey, L.M.; Egelhoff, T.T. Dictyostelium myosin heavy chain kinase A regulates myosin localization during growth and development (1996), J. Cell. Biol., 132, 101-109.
[Lee 1996] Lee, S.F.; Egelhoff, T.T.; Mahasneh, A.; Cote, G.P. Cloning and characterization of a Dictyostelium myosin I heavy chain kinase activated by Cdc42 and Rac (1996), J. Biol. Chem., 271, 27044-27048.
[Brzeska 1996] Brzeska, H.; Martin, B.M.; Korn, E.D. The catalytic domain of Acanthamoeba myosin I heavy chain kinase. I. Identification and characterization following tryptic cleavage of the native enzyme (1996), J. Biol. Chem., 271, 27049-27055.
[Szczepanowska 1998] Szczepanowska, J.; Ramachandran, U.; Herring, C.J.; Gruschus, J.M.; Qin, J.; Korn, E.D.; Brzeska, H. Effect of mutating the regulatory phosphoserine and conserved threonine on the activity of the expressed catalytic domain of Acanthamoeba myosin I heavy chain kinase (1998), Proc. Natl. Acad. Sci. USA, 95, 4146-4151.
[Lee 1998] Lee, S.F.; Mahasneh, A.; de la Roche, M.; Cote, G.P. Regulation of the p21-activated kinase-related Dictyostelium myosin I heavy chain kinase by autophosphorylation, acidic phospholipids, and Ca2+-calmodulin (1998), J. Biol. Chem., 273, 27911-27917.
[Brzeska 1999] Brzeska, H.; Young, R.; Knaus, U.; Korn, E.D. Myosin I heavy chain kinase: cloning of the full-length gene and acidic lipid-dependent activation by Rac and Cdc42 (1999), Proc. Natl. Acad. Sci. USA, 96, 394-399.
[Brzeska 2001] Brzeska, H.; Young, R.; Tan, C.; Szczepanowska, J.; Korn, E.D. Calmodulin-binding and autoinhibitory domains of Acanthamoeba myosin I heavy chain kinase, a p21-activated kinase (PAK) (2001), J. Biol. Chem., 276, 47468-47473.
[Luo 2001] Luo, X.; Crawley, S.W.; Steimle, P.A.; Egelhoff, T.T.; Cote, G.P. Specific phosphorylation of threonine by the Dictyostelium myosin II heavy chain kinase family (2001), J. Biol. Chem., 276, 17836-17843.
[Steimle 2002] Steimle, P.A.; Licate, L.; Cote, G.P.; Egelhoff, T.T. Lamellipodial localization of Dictyostelium myosin heavy chain kinase A is mediated via F-actin binding by the coiled-coil domain (2002), FEBS Lett., 516, 58-62.
[Russ 2005] Russ, M.; Croft, D.; Ali, O.; Martinez, R.; Steimle, P.A. Myosin heavy chain kinase A from Dictyostelium possesses a novel actin binding domain that cross-links actin filaments (2005), Biochem. J., 395, 373-383.
[Egelhoff 2005] Egelhoff, T.T.; Croft, D.; Steimle, P.A. Actin activation of myosin heavy chain kinase A in Dictyostelium: a biochemical mechanism for the spatial regulation of myosin II filament disassembly (2005), J. Biol. Chem., 280, 2879-2887.
[Yumura 2005] Yumura, S.; Yoshida, M.; Betapudi, V.; Licate, L.S.; Iwadate, Y.; Nagasaki, A.; Uyeda, T.Q.; Egelhoff, T.T. Multiple myosin II heavy chain kinases: roles in filament assembly control and proper cytokinesis in Dictyostelium (2005), Mol. Biol. Cell, 16, 4256-4266.
[Crawley 2008] Crawley, S.W.; Cote, G.P. Determinants for substrate phosphorylation by Dictyostelium myosin II heavy chain kinases A and B and eukaryotic elongation factor-2 kinase (2008), Biochim. Biophys. Acta, 1784, 908-915.
[Mondal 2008] Mondal, S.; Bakthavatsalam, D.; Steimle, P.; Gassen, B.; Rivero, F.; Noegel, A.A. Linking Ras to myosin function: RasGEF Q, a Dictyostelium exchange factor for RasB, affects myosin II functions (2008), J. Cell Biol., 181, 747-760.
[Franklin 2010] Franklin, A.; Hyatt, L.; Chowdhury, A.; Steimle, P.A. The WD-repeat domain of Dictyostelium myosin heavy chain kinase C functions in both substrate targeting and cellular localization (2010), Eukaryot. Cell, 9, 344-349.
[Underwood 2010] Underwood, J.; Greene, J.; Steimle, P.A. Identification of a new mechanism for targeting myosin II heavy chain phosphorylation by Dictyostelium myosin heavy chain kinase B (2010), BMC Res. Notes, 3, 56.
[Crawley 2011] Crawley, S.W.; Gharaei, M.S.; Ye, Q.; Yang, Y.; Raveh, B.; London, N.; Schueler-Furman, O.; Jia, Z.; Cote, G.P. Autophosphorylation activates Dictyostelium myosin II heavy chain kinase A by providing a ligand for an allosteric binding site in the alpha-kinase domain (2011), J. Biol. Chem., 286, 2607-2616.
[Ye 2010] Ye, Q.; Crawley, S.W.; Yang, Y.; Cote, G.P.; Jia, Z. Crystal structure of the alpha-kinase domain of Dictyostelium myosin heavy chain kinase A (2010), Sci. Signal., 3, ra17.
[Yang 2015] Yang, Y.; Ye, Q.; Jia, Z.; Cote, G.P. Characterization of the catalytic and nucleotide binding properties of the alpha-kinase domain of Dictyostelium myosin-II heavy chain kinase A (2015), J. Biol. Chem., 290, 23935-23946.
[Ye 2016] Ye, Q.; Yang, Y.; van Staalduinen, L.; Crawley, S.W.; Liu, L.; Brennan, S.; Cote, G.P.; Jia, Z. Structure of the Dictyostelium myosin-II heavy chain kinase A (MHCK-A) alpha-kinase domain apoenzyme reveals a novel autoinhibited conformation (2016), Sci. Rep., 6, 26634.